Relations of Homo sapiens LINC00487 in Comparative Toxicogenomics Database, through Pathway Commons

LINC00487 is affected by 4,4'-sulfonyldiphenol [PMID 31601247]; butanal [PMID 26079696]; nickel atom [PMID 24768652]; propofol [PMID 35238236]; rotenone [PMID 29955902].